adenylate kinase
Rhea reaction RHEA:12973 (part 1 of 3)

Enzyme classification: EC 2.7.4.3, adenylate kinase
Equation: AMP + ATP = 2 ADP
Participants:
- AMP [adenosine 5'-monophosphate(2−)]: CHEBI:456215; formula C10H12N5O7P, charge -2; SMILES Nc1ncnc2c1ncn2[C@@H]1O[C@H](COP(=O)([O-])[O-])[C@@H](O)[C@H]1O
- ATP [ATP(4−)]: CHEBI:30616; formula C10H12N5O13P3, charge -4; SMILES Nc1ncnc2c1ncn2[C@@H]1O[C@H](COP(=O)([O-])OP(=O)([O-])OP(=O)([O-])[O-])[C@@H](O)[C@H]1O
- 2 x ADP [ADP(3−)]: CHEBI:456216; formula C10H12N5O10P2, charge -3; SMILES Nc1ncnc2c1ncn2[C@@H]1O[C@H](COP(=O)([O-])OP(=O)([O-])[O-])[C@@H](O)[C@H]1O
Reaction SMILES (left to right): NC1=NC=NC2=C1N=CN2[C@@H]1O[C@H](COP(=O)([O-])[O-])[C@@H](O)[C@H]1O.NC1=NC=NC2=C1N=CN2[C@@H]1O[C@H](COP(=O)([O-])OP(=O)([O-])OP(=O)([O-])[O-])[C@@H](O)[C@H]1O>>NC1=NC=NC2=C1N=CN2[C@@H]1O[C@H](COP(=O)([O-])OP(=O)([O-])[O-])[C@@H](O)[C@H]1O.NC1=NC=NC2=C1N=CN2[C@@H]1O[C@H](COP(=O)([O-])OP(=O)([O-])[O-])[C@@H](O)[C@H]1O
Status: approved, chemically balanced.
Gene Ontology function: GO:0004017 AMP kinase activity
Cross-references: M-CSA M0290; Reactome R-HSA-110145.6; Reactome R-HSA-74220.7; Reactome R-HSA-110141.7; Reactome R-HSA-110144.6; EcoCyc ADENYL-KIN-RXN; MetaCyc ADENYL-KIN-RXN; KEGG R00127
Specific form of: a ribonucleoside 5'-triphosphate + AMP = a ribonucleoside 5'-diphosphate + ADP (RHEA:13749); a ribonucleoside 5'-phosphate + ATP = a ribonucleoside 5'-diphosphate + ADP (RHEA:24036)

Enzymes curated in Swiss-Prot (913 proteins, 820 organisms):
- Arabidopsis thaliana (Mouse-ear cress): ADK1, Adenylate kinase 4 (O82514; by similarity); At2g39270, Probable adenylate kinase 6, chloroplastic (Q84JF7; by similarity); At3g01820, Probable adenylate kinase 7, mitochondrial (Q8L7W7; by similarity); At5g35170, Adenylate kinase 5, chloroplastic (Q8VYL1; experimental; PMID:18162585); At5g47840, Adenylate kinase 2, chloroplastic (Q9FIJ7; experimental; PMID:18162585); AAK6, Adenylate kinase isoenzyme 6 homolog (Q9FJI1; experimental; PMID:23121860); ADK2, Adenylate kinase 3 (Q9FK35; by similarity); ADK, Adenylate kinase 1, chloroplastic (Q9ZUU1; experimental; PMID:15618410)
- Bordetella pertussis (strain ATCC 9797 / DSM 5571 / CCUG 30873 / LMG 14455 / NCTC 10739 / 18323): adk, Adenylate kinase (J7RC67; experimental; PMID:8281944)
- Caenorhabditis elegans: let-754, Adenylate kinase (P34346; by sequence model); E02H1.6, Adenylate kinase isoenzyme 6 homolog (Q09527; experimental; PMID:16781712); ZK673.2, Probable adenylate kinase isoenzyme ZK673.2 (Q09629; by similarity); F38B2.4, Adenylate kinase isoenzyme 1 (Q20140; by sequence model)
- Drosophila melanogaster (Fruit fly): Ak6, Adenylate kinase isoenzyme 6 homolog (Q7JYV7; experimental; PMID:18294127); Ak1, Adenylate kinase 1 (Q8IQG9; experimental; PMID:19416704); Ak2, Adenylate kinase 2 (Q9U915; experimental; PMID:19416704)
- Entamoeba histolytica (strain ATCC 30459 / HM-1:IMSS / ABRM): AK, Adenylate kinase (O96907; physiological direction left-to-right; experimental; PMID:9524270)
- Escherichia coli (strain K12): adk, Adenylate kinase (P69441; experimental; PMID:10398370)
- Gallus gallus (Chicken): AK1, Adenylate kinase isoenzyme 1 (P05081; experimental; PMID:1958702, PMID:2161682, PMID:2542324, PMID:8431472)
- Geobacillus stearothermophilus (Bacillus stearothermophilus): adk, Adenylate kinase (P27142; experimental; PMID:1554691)
- Homo sapiens (Human): AK1, Adenylate kinase isoenzyme 1 (P00568; experimental; PMID:21080915, PMID:2542324); AK4, Adenylate kinase 4, mitochondrial (P27144; experimental; PMID:19766732); AK2, Adenylate kinase 2, mitochondrial (P54819; by sequence model); AK9, Adenylate kinase 9 (Q5TCS8; experimental; PMID:23416111); AK7, Adenylate kinase 7 (Q96M32; experimental; PMID:21080915, PMID:23416111); AK8, Adenylate kinase 8 (Q96MA6; experimental; PMID:21080915); AK6, Adenylate kinase isoenzyme 6 (Q9Y3D8; experimental; PMID:15630091, PMID:22038794); AK5, Adenylate kinase isoenzyme 5 (Q9Y6K8; experimental; PMID:19647735)
- Mycobacterium tuberculosis (strain ATCC 25618 / H37Rv): adk, Adenylate kinase (P9WKF5; experimental; PMID:10398370)
- Plasmodium falciparum (isolate 3D7): PFA_0530c, Adenylate kinase isoenzyme 6 homolog (Q8I236; experimental; PMID:22819813); AK2, Adenylate kinase 2 (Q8IB06; experimental; PMID:18973776); AK1, Adenylate kinase 1 (Q8IJV6; experimental; PMID:15478799)
- Saccharomyces cerevisiae (strain ATCC 204508 / S288c) (Baker's yeast): ADK1, Adenylate kinase (P07170; experimental; PMID:2850178); FAP7, Adenylate kinase isoenzyme 6 homolog FAP7 (Q12055; experimental; PMID:24823650)
- Schistosoma mansoni (Blood fluke): Smp_061940, Adenylate kinase 2 (A0A3Q0KGQ7; experimental; PMID:22841753); Smp_071390, Adenylate kinase 1 (G4V9S0; experimental; PMID:22841753); Adenylate kinase (P25824; by similarity)
- Schizosaccharomyces pombe (strain 972 / ATCC 24843) (Fission yeast): adk1, Adenylate kinase (P33075; experimental; PMID:8496185); fap7, Adenylate kinase isoenzyme 6 homolog (Q9UU88; by sequence model)
- Sus scrofa (Pig): AK8, Adenylate kinase 8 (A0A4X1T4U3; by similarity); AK1, Adenylate kinase isoenzyme 1 (P00571; experimental; PMID:2551297)
- Zea mays (Maize): ADK1, Adenylate kinase, chloroplastic (P43188; experimental; PMID:16664952)
- Acetivibrio thermocellus (strain ATCC 27405 / DSM 1237 / JCM 9322 / NBRC 103400 / NCIMB 10682 / NRRL B-4536 / VPI 7372) (Clostridium thermocellum): adk, Adenylate kinase (A3DJJ3; by sequence model)
- Acholeplasma laidlawii (strain PG-8A): adk, Adenylate kinase (A9NEF4; by sequence model)
- Acidiphilium cryptum (strain JF-5): adk, Adenylate kinase (A5FZU4; by sequence model)
- Acidothermus cellulolyticus (strain ATCC 43068 / DSM 8971 / 11B): adk, Adenylate kinase (A0LRP1; by sequence model)
- Acidovorax ebreus (strain TPSY) (Diaphorobacter sp. (strain TPSY)): adk, Adenylate kinase (B9MI80; by sequence model)
- Acidovorax sp. (strain JS42): adk, Adenylate kinase (A1W895; by sequence model)
- Acinetobacter baumannii (strain AB0057): adk, Adenylate kinase (B7I8U4; by sequence model)
- Acinetobacter baumannii (strain AB307-0294): adk, Adenylate kinase (B7GXT4; by sequence model)
- Acinetobacter baumannii (strain ACICU): adk, Adenylate kinase (B2HVT0; by sequence model)
- Acinetobacter baumannii (strain ATCC 17978 / DSM 105126 / CIP 53.77 / LMG 1025 / NCDC KC755 / 5377): adk, Adenylate kinase (A3M3G1; by sequence model)
- Acinetobacter baumannii (strain AYE): adk, Adenylate kinase (B0V9Q9; by sequence model)
- Acinetobacter baumannii (strain SDF): adk, Adenylate kinase (B0VSA9; by sequence model)
- Acinetobacter baylyi (strain ATCC 33305 / BD413 / ADP1): adk, Adenylate kinase (Q6FD71; by sequence model)
- Actinobacillus pleuropneumoniae serotype 3 (strain JL03): adk, Adenylate kinase (B0BQN2; by sequence model)
- Actinobacillus pleuropneumoniae serotype 5b (strain L20): adk, Adenylate kinase (A3N1U8; by sequence model)
- Actinobacillus pleuropneumoniae serotype 7 (strain AP76): adk, Adenylate kinase (B3H271; by sequence model)
- Actinobacillus succinogenes (strain ATCC 55618 / DSM 22257 / CCUG 43843 / 130Z): adk, Adenylate kinase (A6VQC3; by sequence model)
- Aedes aegypti (Yellowfever mosquito) (Culex aegypti): Adk2, Adenylate kinase (Q1HQK0; by sequence model)
- Aeromonas hydrophila subsp. hydrophila (strain ATCC 7966 / DSM 30187 / BCRC 13018 / CCUG 14551 / JCM 1027 / KCTC 2358 / NCIMB 9240 / NCTC 8049): adk, Adenylate kinase (A0KL52; by sequence model)
- Aeromonas salmonicida (strain A449): adk, Adenylate kinase (A4SLY1; by sequence model)
- Aeropyrum pernix (strain ATCC 700893 / DSM 11879 / JCM 9820 / NBRC 100138 / K1): adkA, Adenylate kinase (Q9YDD2)
- Agathobacter rectalis (strain ATCC 33656 / DSM 3377 / JCM 17463 / KCTC 5835 / VPI 0990) (Eubacterium rectale): adk, Adenylate kinase (C4ZBT9; by sequence model)
- Agrobacterium fabrum (strain C58 / ATCC 33970) (Agrobacterium tumefaciens (strain C58)): adk, Adenylate kinase (Q8UE38; by sequence model)
- Albidiferax ferrireducens (strain ATCC BAA-621 / DSM 15236 / T118) (Rhodoferax ferrireducens): adk, Adenylate kinase (Q21TN6; by sequence model)
- Alcanivorax borkumensis (strain ATCC 700651 / DSM 11573 / NCIMB 13689 / SK2): adk, Adenylate kinase (Q0VRB0; by sequence model)
- Aliivibrio fischeri (strain ATCC 700601 / ES114) (Vibrio fischeri): adk, Adenylate kinase (Q5E6Q8; by sequence model)
- Aliivibrio fischeri (strain MJ11) (Vibrio fischeri): adk, Adenylate kinase (B5FBZ5; by sequence model)
- Aliivibrio salmonicida (strain LFI1238) (Vibrio salmonicida (strain LFI1238)): adk, Adenylate kinase (B6EHK0; by sequence model)
- Alkalilimnicola ehrlichii (strain ATCC BAA-1101 / DSM 17681 / MLHE-1): adk, Adenylate kinase (Q0A982; by sequence model)
- Alkaliphilus oremlandii (strain OhILAs) (Clostridium oremlandii (strain OhILAs)): adk, Adenylate kinase (A8MLG1; by sequence model)
- Alteromonas mediterranea (strain DSM 17117 / CIP 110805 / LMG 28347 / Deep ecotype): adk, Adenylate kinase (B4RU55; by sequence model)
- Anaeromyxobacter dehalogenans (strain 2CP-C): adk, Adenylate kinase (Q2IJ70; by sequence model)
- Anaeromyxobacter dehalogenans (strain ATCC BAA-258 / DSM 21875 / 2CP-1): adk, Adenylate kinase (B8J881; by sequence model)
- Anaeromyxobacter sp. (strain Fw109-5): adk, Adenylate kinase (A7HBN9; by sequence model)
- Anaeromyxobacter sp. (strain K): adk, Adenylate kinase (B4UBC0; by sequence model)
- Anopheles gambiae (African malaria mosquito): Adk2, Adenylate kinase (Q7QJX9; by sequence model)
- Aquifex aeolicus (strain VF5): adk, Adenylate kinase (O66490; by sequence model)
- Archaeoglobus fulgidus (strain ATCC 49558 / DSM 4304 / JCM 9628 / NBRC 100126 / VC-16): AF_2001, Putative adenylate kinase (O28278; by sequence model); adk, Adenylate kinase (O29581; by sequence model)
- Aromatoleum aromaticum (strain DSM 19018 / LMG 30748 / EbN1) (Azoarcus sp. (strain EbN1)): adk, Adenylate kinase (Q5P106; by sequence model)
- Aspergillus clavatus (strain ATCC 1007 / CBS 513.65 / DSM 816 / NCTC 3887 / NRRL 1 / QM 1276 / 107): adk1, Adenylate kinase (A1CQR5; by sequence model)
- Aspergillus fischeri (strain ATCC 1020 / DSM 3700 / CBS 544.65 / FGSC A1164 / JCM 1740 / NRRL 181 / WB 181) (Neosartorya fischeri): adk1, Adenylate kinase (A1D3M8; by sequence model)
- Aspergillus fumigatus (strain ATCC MYA-4609 / CBS 101355 / FGSC A1100 / Af293) (Neosartorya fumigata): adk1, Adenylate kinase (Q4WJ21; by sequence model)
- Aspergillus fumigatus (strain CBS 144.89 / FGSC A1163 / CEA10) (Neosartorya fumigata): adk1, Adenylate kinase (B0XPW9; by sequence model)
- Aspergillus nidulans (strain FGSC A4 / ATCC 38163 / CBS 112.46 / NRRL 194 / M139) (Emericella nidulans): adk1, Adenylate kinase (Q5B2V8; by sequence model)
- Aspergillus niger (strain ATCC MYA-4892 / CBS 513.88 / FGSC A1513): adk1, Adenylate kinase (A2QPN9; by sequence model)
- Aspergillus oryzae (strain ATCC 42149 / RIB 40) (Yellow koji mold): adk1, Adenylate kinase (Q2UBH0; by sequence model)
- Aspergillus terreus (strain NIH 2624 / FGSC A1156): adk1, Adenylate kinase (Q0C7Y1; by sequence model)
- Aster yellows witches'-broom phytoplasma (strain AYWB): adk, Adenylate kinase (Q2NIX5; by sequence model)
- Azoarcus olearius: adk, Adenylate kinase (A1K5I5; by sequence model)
- Azobacteroides pseudotrichonymphae genomovar. CFP2: adk, Adenylate kinase (B6YRA7; by sequence model)
- Azorhizobium caulinodans (strain ATCC 43989 / DSM 5975 / JCM 20966 / LMG 6465 / NBRC 14845 / NCIMB 13405 / ORS 571): adk, Adenylate kinase (A8IAP0; by sequence model)
- Azotobacter vinelandii (strain DJ / ATCC BAA-1303): adk, Adenylate kinase (C1DSX5; by sequence model)
- Bacillus anthracis: adk, Adenylate kinase (Q81VQ9; by sequence model)
- Bacillus anthracis (strain A0248): adk, Adenylate kinase (C3P9S6; by sequence model)
- Bacillus anthracis (strain CDC 684 / NRRL 3495): adk, Adenylate kinase (C3LJA3; by sequence model)
- Bacillus cereus (strain 03BB102): adk, Adenylate kinase (C1ET60; by sequence model)
- Bacillus cereus (strain AH187): adk, Adenylate kinase (B7HQW5; by sequence model)
- Bacillus cereus (strain AH820): adk, Adenylate kinase (B7JKE1; by sequence model)
- Bacillus cereus (strain ATCC 10987 / NRS 248): adk, Adenylate kinase (Q73F75; by sequence model)
- Bacillus cereus (strain ATCC 14579 / DSM 31 / CCUG 7414 / JCM 2152 / NBRC 15305 / NCIMB 9373 / NCTC 2599 / NRRL B-3711): adk, Adenylate kinase (Q81J22; by sequence model)
- Bacillus cereus (strain B4264): adk, Adenylate kinase (B7HJ69; by sequence model)
- Bacillus cereus (strain G9842): adk, Adenylate kinase (B7IT40; by sequence model)
- Bacillus cereus (strain Q1): adk, Adenylate kinase (B9IZL5; by sequence model)
- Bacillus cereus (strain ZK / E33L): adk, Adenylate kinase (Q63H69; by sequence model)
- Bacillus cytotoxicus (strain DSM 22905 / CIP 110041 / 391-98 / NVH 391-98): adk, Adenylate kinase (A7GK41; by sequence model)
- Bacillus licheniformis (strain ATCC 14580 / DSM 13 / JCM 2505 / CCUG 7422 / NBRC 12200 / NCIMB 9375 / NCTC 10341 / NRRL NRS-1264 / Gibson 46): adk, Adenylate kinase (P35140; by sequence model)
- Bacillus mycoides (strain KBAB4) (Bacillus weihenstephanensis): adk, Adenylate kinase (A9VP98; by sequence model)
- Bacillus pumilus (strain SAFR-032): adk, Adenylate kinase (A8F9A6; by sequence model)
- Bacillus subtilis (strain 168): adk, Adenylate kinase (P16304; by sequence model)
- Bacillus thuringiensis (strain Al Hakam): adk, Adenylate kinase (A0R8K1; by sequence model)
- Bacillus thuringiensis subsp. konkukian (strain 97-27): adk, Adenylate kinase (Q6HPN7; by sequence model)
- Bacillus velezensis (strain DSM 23117 / BGSC 10A6 / LMG 26770 / FZB42) (Bacillus amyloliquefaciens subsp. plantarum): adk, Adenylate kinase (A7Z0Q9; by sequence model)
- Bacteroides fragilis (strain ATCC 25285 / DSM 2151 / CCUG 4856 / JCM 11019 / LMG 10263 / NCTC 9343 / Onslow / VPI 2553 / EN-2): adk, Adenylate kinase (Q5LGH0; by sequence model)
- Bacteroides fragilis (strain YCH46): adk, Adenylate kinase (Q64XA6; by sequence model)
- Bacteroides thetaiotaomicron (strain ATCC 29148 / DSM 2079 / JCM 5827 / CCUG 10774 / NCTC 10582 / VPI-5482 / E50): adk, Adenylate kinase (Q89ZJ0; by sequence model)
- Bartonella bacilliformis (strain ATCC 35685 / KC583 / Herrer 020/F12,63): adk, Adenylate kinase (A1USR5; by sequence model)
- Bartonella henselae (strain ATCC 49882 / DSM 28221 / CCUG 30454 / Houston 1) (Rochalimaea henselae): adk, Adenylate kinase (Q6G2Y6; by sequence model)
- Bartonella quintana (strain Toulouse) (Rochalimaea quintana): adk, Adenylate kinase (Q6FZE3; by sequence model)
- Bartonella tribocorum (strain DSM 28219 / CCUG 45778 / CIP 105476 / IBS 506): adk, Adenylate kinase (A9IVZ9; by sequence model)
- Baumannia cicadellinicola subsp. Homalodisca coagulata: adk, Adenylate kinase (Q1LTX5; by sequence model)
- Bdellovibrio bacteriovorus (strain ATCC 15356 / DSM 50701 / NCIMB 9529 / HD100): adk, Adenylate kinase (P61115; by sequence model)
- Beijerinckia indica subsp. indica (strain ATCC 9039 / DSM 1715 / NCIMB 8712): adk, Adenylate kinase (B2IK83; by sequence model)
- Bifidobacterium longum (strain NCC 2705): adk, Adenylate kinase (Q8G3Z8; by sequence model)
- Blochmanniella floridana: adk, Adenylate kinase (Q7VRB6; by sequence model)
- Blochmanniella pennsylvanica (strain BPEN): adk, Adenylate kinase (Q493A3; by sequence model)
- Bordetella avium (strain 197N): adk, Adenylate kinase (Q2KZE4; by sequence model)
- Bordetella bronchiseptica (strain ATCC BAA-588 / NCTC 13252 / RB50) (Alcaligenes bronchisepticus): adk, Adenylate kinase (Q7WKU8; by sequence model)
- Bordetella parapertussis (strain 12822 / ATCC BAA-587 / NCTC 13253): adk, Adenylate kinase (Q7W7G0; by sequence model)
- Bordetella pertussis (strain Tohama I / ATCC BAA-589 / NCTC 13251): adk, Adenylate kinase (P0DKX8; by sequence model)
- Bordetella petrii (strain ATCC BAA-461 / DSM 12804 / CCUG 43448 / CIP 107267 / Se-1111R): adk, Adenylate kinase (A9IQ39; by sequence model)
- Borrelia duttonii (strain Ly): adk, Adenylate kinase (B5RLX5; by sequence model)
- Borrelia garinii subsp. bavariensis (strain ATCC BAA-2496 / DSM 23469 / PBi) (Borreliella bavariensis): adk, Adenylate kinase (Q661K1; by sequence model)
- Borrelia recurrentis (strain A1): adk, Adenylate kinase (B5RRM3; by sequence model)
- Borrelia turicatae (strain 91E135): adk, Adenylate kinase (A1QZK3; by sequence model)
- Borreliella burgdorferi (strain ATCC 35210 / DSM 4680 / CIP 102532 / B31) (Borrelia burgdorferi): adk, Adenylate kinase (O51378; by sequence model)
- Bos taurus (Bovine): Ak5, Adenylate kinase isoenzyme 5 (A4IFD0; by similarity); AK6, Adenylate kinase isoenzyme 6 (A5PJA1; by sequence model); AK1, Adenylate kinase isoenzyme 1 (P00570; by similarity); AK2, Adenylate kinase 2, mitochondrial (P08166; by sequence model); AK4, Adenylate kinase 4, mitochondrial (Q0VCP1; by similarity)
- Botrytis cinerea (strain B05.10) (Noble rot fungus) (Botryotinia fuckeliana): adk1, Adenylate kinase (A6RPU0; by sequence model)
- Brachyspira hyodysenteriae (strain ATCC 49526 / WA1): adk, Adenylate kinase (C0R000; by sequence model)
- Brevibacillus brevis (strain 47 / JCM 6285 / NBRC 100599): adk, Adenylate kinase (C0ZIK1; by sequence model)
- Brucella abortus (strain 2308): adk, Adenylate kinase (Q2YRT7; by sequence model)
- Brucella abortus (strain S19): adk, Adenylate kinase (B2S658; by sequence model)
- Brucella abortus biovar 1 (strain 9-941): adk, Adenylate kinase (Q57CS9; by sequence model)
- Brucella anthropi (strain ATCC 49188 / DSM 6882 / CCUG 24695 / JCM 21032 / LMG 3331 / NBRC 15819 / NCTC 12168 / Alc 37) (Ochrobactrum anthropi): adk, Adenylate kinase (A6X0D9; by sequence model)
- Brucella canis (strain ATCC 23365 / NCTC 10854 / RM-666): adk, Adenylate kinase (A9M5M9; by sequence model)
- Brucella melitensis biotype 1 (strain ATCC 23456 / CCUG 17765 / NCTC 10094 / 16M): adk, Adenylate kinase (Q8YHL9; by sequence model)
- Brucella melitensis biotype 2 (strain ATCC 23457): adk, Adenylate kinase (C0RJI0; by sequence model)
- Brucella ovis (strain ATCC 25840 / 63/290 / NCTC 10512): adk, Adenylate kinase (A5VQY5; by sequence model)
- Brucella suis (strain ATCC 23445 / NCTC 10510): adk, Adenylate kinase (B0CH11; by sequence model)
- Brucella suis biovar 1 (strain 1330): adk, Adenylate kinase (Q8G092; by sequence model)
- Buchnera aphidicola subsp. Acyrthosiphon pisum (strain 5A): adk, Adenylate kinase (B8D9R1; by sequence model)
- Buchnera aphidicola subsp. Acyrthosiphon pisum (strain APS) (Acyrthosiphon pisum symbiotic bacterium): adk, Adenylate kinase (P57556; by sequence model)
- Buchnera aphidicola subsp. Acyrthosiphon pisum (strain Tuc7): adk, Adenylate kinase (B8D813; by sequence model)
- Buchnera aphidicola subsp. Baizongia pistaciae (strain Bp): adk, Adenylate kinase (P59429; by sequence model)
- Buchnera aphidicola subsp. Cinara cedri (strain Cc): adk, Adenylate kinase (Q057D8; by sequence model)
- Buchnera aphidicola subsp. Schizaphis graminum (strain Sg): adk, Adenylate kinase (Q8K980; by sequence model)
- Burkholderia ambifaria (strain ATCC BAA-244 / DSM 16087 / CCUG 44356 / LMG 19182 / AMMD) (Burkholderia cepacia (strain AMMD)): adk, Adenylate kinase (Q0BCH1; by sequence model)
- Burkholderia ambifaria (strain MC40-6): adk, Adenylate kinase (B1YVE0; by sequence model)
- Burkholderia cenocepacia (strain ATCC BAA-245 / DSM 16553 / LMG 16656 / NCTC 13227 / J2315 / CF5610) (Burkholderia cepacia (strain J2315)): adk, Adenylate kinase (B4E9G1; by sequence model)
- Burkholderia cenocepacia (strain HI2424): adk, Adenylate kinase (A0K9X1; by sequence model)
- Burkholderia lata (strain ATCC 17760 / DSM 23089 / LMG 22485 / NCIMB 9086 / R18194 / 383): adk, Adenylate kinase (Q39DJ3; by sequence model)
- Burkholderia mallei (strain ATCC 23344): adk, Adenylate kinase (Q62HI0; by sequence model)
- Burkholderia mallei (strain NCTC 10229): adk, Adenylate kinase (A2S516; by sequence model)
- Burkholderia mallei (strain NCTC 10247): adk, Adenylate kinase (A3MN48; by sequence model)
- Burkholderia mallei (strain SAVP1): adk, Adenylate kinase (A1V117; by sequence model)
- Burkholderia multivorans (strain ATCC 17616 / 249): adk, Adenylate kinase (A9AGK1; by sequence model)
- Burkholderia orbicola (strain AU 1054): adk, Adenylate kinase (Q1BU66; by sequence model)
- Burkholderia orbicola (strain MC0-3): adk, Adenylate kinase (B1JXF8; by sequence model)
- Burkholderia pseudomallei (strain 1106a): adk, Adenylate kinase (A3NS87; by sequence model)
- Burkholderia pseudomallei (strain 1710b): adk, Adenylate kinase (Q3JVB1; by sequence model)
- Burkholderia pseudomallei (strain 668): adk, Adenylate kinase (A3N6K4; by sequence model)
- Burkholderia pseudomallei (strain K96243): adk, Adenylate kinase (Q63WL6; by sequence model)
- Burkholderia thailandensis (strain ATCC 700388 / DSM 13276 / CCUG 48851 / CIP 106301 / E264): adk, Adenylate kinase (Q2T0K4; by sequence model)
- Burkholderia vietnamiensis (strain G4 / LMG 22486) (Burkholderia cepacia (strain R1808)): adk, Adenylate kinase (A4JH80; by sequence model)
- Caenorhabditis briggsae: let-754, Adenylate kinase (A8XZJ0; by sequence model)
- Caldanaerobacter subterraneus subsp. tengcongensis (strain DSM 15242 / JCM 11007 / NBRC 100824 / MB4) (Thermoanaerobacter tengcongensis): adk, Adenylate kinase (Q8R7X4; by sequence model)
- Caldicellulosiruptor bescii (strain ATCC BAA-1888 / DSM 6725 / KCTC 15123 / Z-1320) (Anaerocellum thermophilum): adk, Adenylate kinase (B9MKG1; by sequence model)
- Caldicellulosiruptor saccharolyticus (strain ATCC 43494 / DSM 8903 / Tp8T 6331): adk, Adenylate kinase (A4XLR0; by sequence model)
- Campylobacter concisus (strain 13826): adk, Adenylate kinase (A7ZEH4; by sequence model)
- Campylobacter curvus (strain 525.92): adk, Adenylate kinase (A7GXF6; by sequence model)
- Campylobacter fetus subsp. fetus (strain 82-40): adk, Adenylate kinase (A0RQ72; by sequence model)
- Campylobacter hominis (strain ATCC BAA-381 / DSM 21671 / CCUG 45161 / LMG 19568 / NCTC 13146 / CH001A): adk, Adenylate kinase (A7I057; by sequence model)
- Campylobacter jejuni (strain RM1221): adk, Adenylate kinase (Q5HVD2; by sequence model)
- Campylobacter jejuni subsp. doylei (strain ATCC BAA-1458 / RM4099 / 269.97): adk, Adenylate kinase (A7H4H3; by sequence model)
- Campylobacter jejuni subsp. jejuni serotype O:2 (strain ATCC 700819 / NCTC 11168): adk, Adenylate kinase (Q9PHM8; by sequence model)
- Campylobacter jejuni subsp. jejuni serotype O:23/36 (strain 81-176): adk, Adenylate kinase (A1VYZ9; by sequence model)
- Campylobacter jejuni subsp. jejuni serotype O:6 (strain 81116 / NCTC 11828): adk, Adenylate kinase (A8FL60; by sequence model)
- Campylobacter lari (strain RM2100 / D67 / ATCC BAA-1060): adk, Adenylate kinase (B9KFZ2; by sequence model)
- Candida albicans (strain SC5314 / ATCC MYA-2876) (Yeast): ADK1, Adenylate kinase (Q5A4Q1; by sequence model); HBR1, Adenylate kinase isoenzyme 6 homolog HBR1 (Q8TG40; by sequence model)
- Candida glabrata (strain ATCC 2001 / BCRC 20586 / JCM 3761 / NBRC 0622 / NRRL Y-65 / CBS 138) (Yeast) (Nakaseomyces glabratus): ADK1, Adenylate kinase (Q6FM32; by sequence model)
- Carboxydothermus hydrogenoformans (strain ATCC BAA-161 / DSM 6008 / Z-2901): adk, Adenylate kinase (Q3ACG0; by sequence model)
- Caulobacter sp. (strain K31): adk, Adenylate kinase (B0T2E3; by sequence model)
- Caulobacter vibrioides (strain ATCC 19089 / CIP 103742 / CB 15) (Caulobacter crescentus): adk, Adenylate kinase (Q9A8T2; by sequence model)
- Caulobacter vibrioides (strain NA1000 / CB15N) (Caulobacter crescentus): adk, Adenylate kinase (B8H4F5; by sequence model)
- Cellvibrio japonicus (strain Ueda107) (Pseudomonas fluorescens subsp. cellulosa): adk, Adenylate kinase (B3PIE4; by sequence model)
- Chaetomium globosum (strain ATCC 6205 / CBS 148.51 / DSM 1962 / NBRC 6347 / NRRL 1970) (Soil fungus): ADK1, Adenylate kinase (Q2GVK6; by sequence model)
- Chelativorans sp. (strain BNC1): adk, Adenylate kinase (Q11HS3; by sequence model)
- Chlamydia abortus (strain DSM 27085 / S26/3) (Chlamydophila abortus): adk, Adenylate kinase (Q5L5W0; by sequence model)
- Chlamydia caviae (strain ATCC VR-813 / DSM 19441 / 03DC25 / GPIC) (Chlamydophila caviae): adk, Adenylate kinase (Q822Z1; by sequence model)
- Chlamydia felis (strain Fe/C-56) (Chlamydophila felis): adk, Adenylate kinase (Q254P2; by sequence model)
- Chlamydia muridarum (strain MoPn / Nigg): adk, Adenylate kinase (Q9PKR0; by sequence model)
- Chlamydia pneumoniae (Chlamydophila pneumoniae): adk, Adenylate kinase (Q9Z8U0; by sequence model)
- Chlamydia trachomatis serovar A (strain ATCC VR-571B / DSM 19440 / HAR-13): adk, Adenylate kinase (Q3KMP1; by sequence model)
- Chlamydia trachomatis serovar D (strain ATCC VR-885 / DSM 19411 / UW-3/Cx): adk, Adenylate kinase (O84130; by sequence model)
- Chlamydia trachomatis serovar L2 (strain ATCC VR-902B / DSM 19102 / 434/Bu): adk, Adenylate kinase (B0B9N6; by sequence model)
- Chlamydia trachomatis serovar L2b (strain UCH-1/proctitis): adk, Adenylate kinase (B0BBB5; by sequence model)
- Chlorobaculum parvum (strain DSM 263 / NCIMB 8327) (Chlorobium vibrioforme subsp. thiosulfatophilum): adk, Adenylate kinase (B3QNN0; by sequence model)
- Chlorobaculum tepidum (strain ATCC 49652 / DSM 12025 / NBRC 103806 / TLS) (Chlorobium tepidum): adk, Adenylate kinase (Q8KD69; by sequence model)
- Chlorobium chlorochromatii (strain CaD3): adk, Adenylate kinase (Q3ASD2; by sequence model)
- Chlorobium limicola (strain DSM 245 / NBRC 103803 / 6330): adk, Adenylate kinase (B3ED51; by sequence model)
- Chlorobium luteolum (strain DSM 273 / BCRC 81028 / 2530) (Pelodictyon luteolum): adk, Adenylate kinase (Q3B4C0; by sequence model)
- Chlorobium phaeobacteroides (strain BS1): adk, Adenylate kinase (B3EJF7; by sequence model)
- Chlorobium phaeobacteroides (strain DSM 266 / SMG 266 / 2430): adk, Adenylate kinase (A1BGN6; by sequence model)
- Chlorobium phaeovibrioides (strain DSM 265 / 1930) (Prosthecochloris vibrioformis (strain DSM 265)): adk, Adenylate kinase (A4SEQ7; by sequence model)
- Chloroherpeton thalassium (strain ATCC 35110 / GB-78): adk, Adenylate kinase (B3QS41; by sequence model)
- Chromobacterium violaceum (strain ATCC 12472 / DSM 30191 / JCM 1249 / CCUG 213 / NBRC 12614 / NCIMB 9131 / NCTC 9757 / MK): adk, Adenylate kinase (Q7NSS7; by sequence model)
- Chromohalobacter israelensis (strain ATCC BAA-138 / DSM 3043 / CIP 106854 / NCIMB 13768 / 1H11) (Chromohalobacter salexigens): adk, Adenylate kinase (Q1QZ94; by sequence model)
- Citrifermentans bemidjiense (strain ATCC BAA-1014 / DSM 16622 / JCM 12645 / Bem) (Geobacter bemidjiensis): adk, Adenylate kinase (B5EFS1; by sequence model)
- Citrobacter koseri (strain ATCC BAA-895 / CDC 4225-83 / SGSC4696): adk, Adenylate kinase (A8AJW9; by sequence model)
- Clavibacter michiganensis subsp. michiganensis (strain NCPPB 382): adk, Adenylate kinase (A5CU93; by sequence model)
- Clavibacter sepedonicus (Clavibacter michiganensis subsp. sepedonicus): adk, Adenylate kinase (B0RB59; by sequence model)
- Clostridioides difficile (strain 630) (Peptoclostridium difficile): adk, Adenylate kinase (Q18CH9; by sequence model)
- Clostridium acetobutylicum (strain ATCC 824 / DSM 792 / JCM 1419 / IAM 19013 / LMG 5710 / NBRC 13948 / NRRL B-527 / VKM B-1787 / 2291 / W): adk, Adenylate kinase (Q97EJ9; by sequence model)
- Clostridium beijerinckii (strain ATCC 51743 / NCIMB 8052) (Clostridium acetobutylicum): adk, Adenylate kinase (A6LPT2; by sequence model)
- Clostridium botulinum (strain 657 / Type Ba4): adk, Adenylate kinase (C3KVN0; by sequence model)
- Clostridium botulinum (strain ATCC 19397 / Type A): adk, Adenylate kinase (A7FZ52; by sequence model)
- Clostridium botulinum (strain Alaska E43 / Type E3): adk, Adenylate kinase (B2UYD1; by sequence model)
- Clostridium botulinum (strain Eklund 17B / Type B): adk, Adenylate kinase (B2TIJ6; by sequence model)
- Clostridium botulinum (strain Hall / ATCC 3502 / NCTC 13319 / Type A): adk, Adenylate kinase (A5I7I5; by sequence model)
- Clostridium botulinum (strain Kyoto / Type A2): adk, Adenylate kinase (C1FMT0; by sequence model)
- Clostridium botulinum (strain Langeland / NCTC 10281 / Type F): adk, Adenylate kinase (A7GJ53; by sequence model)
- Clostridium botulinum (strain Loch Maree / Type A3): adk, Adenylate kinase (B1KSK4; by sequence model)
- Clostridium botulinum (strain Okra / Type B1): adk, Adenylate kinase (B1IGD3; by sequence model)
- Clostridium kluyveri (strain ATCC 8527 / DSM 555 / NBRC 12016 / NCIMB 10680 / K1): adk, Adenylate kinase (A5N4R8; by sequence model)
- Clostridium kluyveri (strain NBRC 12016): adk, Adenylate kinase (B9DYD0; by sequence model)
- Clostridium novyi (strain NT): adk, Adenylate kinase (A0PXW7; by sequence model)
- Clostridium perfringens (strain 13 / Type A): adk, Adenylate kinase (Q8XHU4; by sequence model)
- Clostridium perfringens (strain ATCC 13124 / DSM 756 / JCM 1290 / NCIMB 6125 / NCTC 8237 / Type A): adk, Adenylate kinase (Q0TMR7; by sequence model)
- Clostridium perfringens (strain SM101 / Type A): adk, Adenylate kinase (Q0SQG5; by sequence model)
- Clostridium tetani (strain Massachusetts / E88): adk, Adenylate kinase (Q890Q5; by sequence model)
- Coccidioides immitis (strain RS) (Valley fever fungus): ADK1, Adenylate kinase (Q1E4I8; by sequence model)
- Colwellia psychrerythraea (strain 34H / ATCC BAA-681) (Vibrio psychroerythus): adk, Adenylate kinase (Q47XA8; by sequence model)
- Coprinopsis cinerea (strain Okayama-7 / 130 / ATCC MYA-4618 / FGSC 9003) (Inky cap fungus) (Hormographiella aspergillata): ADK1, Adenylate kinase (A8PAA1; by sequence model)
- Corynebacterium aurimucosum (strain ATCC 700975 / DSM 44827 / CIP 107346 / CN-1) (Corynebacterium nigricans): adk, Adenylate kinase (C3PL31; by sequence model)
- Corynebacterium diphtheriae (strain ATCC 700971 / NCTC 13129 / Biotype gravis): adk, Adenylate kinase (Q6NJ71; by sequence model)
- Corynebacterium efficiens (strain DSM 44549 / YS-314 / AJ 12310 / JCM 11189 / NBRC 100395): adk, Adenylate kinase (Q8FS39; by sequence model)
- Corynebacterium glutamicum (strain ATCC 13032 / DSM 20300 / JCM 1318 / BCRC 11384 / CCUG 27702 / LMG 3730 / NBRC 12168 / NCIMB 10025 / NRRL B-2784 / 534): adk, Adenylate kinase (P49973; by sequence model)
- Corynebacterium glutamicum (strain R): adk, Adenylate kinase (A4QBP4; by sequence model)
- Corynebacterium jeikeium (strain K411): adk, Adenylate kinase (Q4JTB5; by sequence model)
- Corynebacterium kroppenstedtii (strain DSM 44385 / JCM 11950 / CIP 105744 / CCUG 35717): adk, Adenylate kinase (C4LL05; by sequence model)
- Corynebacterium urealyticum (strain ATCC 43042 / DSM 7109): adk, Adenylate kinase (B1VEX6; by sequence model)
- Coxiella burnetii (strain CbuG_Q212) (Coxiella burnetii (strain Q212)): adk, Adenylate kinase (B6J1M3; by sequence model)
- Coxiella burnetii (strain CbuK_Q154) (Coxiella burnetii (strain Q154)): adk, Adenylate kinase (B6J8H9; by sequence model)
- Coxiella burnetii (strain Dugway 5J108-111): adk, Adenylate kinase (A9KED8; by sequence model)
- Coxiella burnetii (strain RSA 331 / Henzerling II): adk, Adenylate kinase (A9NBU5; by sequence model)
- Coxiella burnetii (strain RSA 493 / Nine Mile phase I): adk, Adenylate kinase (Q83E75; by sequence model)
- Cryptococcus deneoformans (strain B-3501A) (Cryptococcus neoformans var. neoformans serotype D): ADK1, Adenylate kinase (P0CO43; by sequence model)
- Cryptococcus deneoformans (strain JEC21 / ATCC MYA-565) (Cryptococcus neoformans var. neoformans serotype D): ADK1, Adenylate kinase (P0CO42; by sequence model)
- Culex quinquefasciatus (Southern house mosquito) (Culex pungens): Adk2, Adenylate kinase (B0X5E3; by sequence model)
- Cupriavidus metallidurans (strain ATCC 43123 / DSM 2839 / NBRC 102507 / CH34) (Ralstonia metallidurans): adk, Adenylate kinase (Q1LR08; by sequence model)
- Cupriavidus necator (strain ATCC 17699 / DSM 428 / KCTC 22496 / NCIMB 10442 / H16 / Stanier 337) (Ralstonia eutropha): adk, Adenylate kinase (Q0KE20; by sequence model)
- Cupriavidus pinatubonensis (strain JMP 134 / LMG 1197) (Cupriavidus necator (strain JMP 134)): adk, Adenylate kinase (Q475G1; by sequence model)
- Cupriavidus taiwanensis (strain DSM 17343 / BCRC 17206 / CCUG 44338 / CIP 107171 / LMG 19424 / R1) (Ralstonia taiwanensis (strain LMG 19424)): adk, Adenylate kinase (B3R0X7; by sequence model)
- Cutibacterium acnes (strain DSM 16379 / KPA171202) (Propionibacterium acnes): adk, Adenylate kinase (Q6A6Q4; by sequence model)
- Cyanothece sp. (strain PCC 7425 / ATCC 29141): adk, Adenylate kinase (B8HMS3; by sequence model)
- Cyprinus carpio (Common carp): ak1, Adenylate kinase isoenzyme 1 (P12115; by similarity)
- Danio rerio (Zebrafish) (Brachydanio rerio): ak2, Adenylate kinase 2, mitochondrial (Q1L8L9; by sequence model); ak8, Adenylate kinase 8 (Q502L7; by similarity)
- Debaryomyces hansenii (strain ATCC 36239 / CBS 767 / BCRC 21394 / JCM 1990 / NBRC 0083 / IGC 2968) (Yeast) (Torulaspora hansenii): ADK1, Adenylate kinase (Q6BLN9; by sequence model)
- Dechloromonas aromatica (strain RCB): adk, Adenylate kinase (Q47B46; by sequence model)
- Dehalococcoides mccartyi (strain ATCC BAA-2100 / JCM 16839 / KCTC 5957 / BAV1): adk, Adenylate kinase (A5FRW5; by sequence model)
- Dehalococcoides mccartyi (strain ATCC BAA-2266 / KCTC 15142 / 195) (Dehalococcoides ethenogenes (strain 195)): adk, Adenylate kinase (Q3Z960; by sequence model)
- Dehalococcoides mccartyi (strain CBDB1): adk, Adenylate kinase (Q3ZZQ3; by sequence model)
- Deinococcus deserti (strain DSM 17065 / CIP 109153 / LMG 22923 / VCD115): adk, Adenylate kinase (C1CXE5; by sequence model)
- Deinococcus geothermalis (strain DSM 11300 / CIP 105573 / AG-3a): adk, Adenylate kinase (Q1IX93; by sequence model)
- Deinococcus radiodurans (strain ATCC 13939 / DSM 20539 / JCM 16871 / CCUG 27074 / LMG 4051 / NBRC 15346 / NCIMB 9279 / VKM B-1422 / R1): adk, Adenylate kinase (Q9RSK7; by sequence model)
- Delftia acidovorans (strain DSM 14801 / SPH-1): adk, Adenylate kinase (A9BWI1; by sequence model)
- Desulfatibacillum aliphaticivorans: adk, Adenylate kinase (B8FMP4; by sequence model)
- Desulfitobacterium hafniense (strain DSM 10664 / DCB-2): adk, Adenylate kinase (B8G1Y7; by sequence model)
- Desulfitobacterium hafniense (strain Y51): adk, Adenylate kinase (Q250L1; by sequence model)
- Desulforamulus reducens (strain ATCC BAA-1160 / DSM 100696 / MI-1) (Desulfotomaculum reducens): adk, Adenylate kinase (A4J592; by sequence model)
- Desulforapulum autotrophicum (strain ATCC 43914 / DSM 3382 / VKM B-1955 / HRM2) (Desulfobacterium autotrophicum): adk, Adenylate kinase (C0QB12; by sequence model)
- Desulforudis audaxviator (strain MP104C): adk, Adenylate kinase (B1I3R5; by sequence model)
- Desulfosudis oleivorans (strain DSM 6200 / JCM 39069 / Hxd3) (Desulfococcus oleovorans): adk, Adenylate kinase (A8ZTL5; by sequence model)
- Desulfotalea psychrophila (strain LSv54 / DSM 12343): adk, Adenylate kinase (Q6AMG3; by sequence model)
- Desulfovibrio desulfuricans (strain ATCC 27774 / DSM 6949 / MB): adk, Adenylate kinase (B8J2T3; by sequence model)
- Dictyostelium discoideum (Social amoeba): adkB, Probable adenylate kinase B (Q54CT8; by similarity); adkA, Adenylate kinase (Q54QJ9; by sequence model); DDB_G0278493, Adenylate kinase isoenzyme 6 homolog (Q54Y03; by sequence model)
